Pathway: heme O biosynthesis
Organism: Cereibacter sphaeroides (strain ATCC 17023 / DSM 158 / JCM 6121 / CCUG 31486 / LMG 2827 / NBRC 12203 / NCIMB 8253 / ATH 2.4.1.) (Rhodobacter sphaeroides)

Class: Porphyrin-containing compound metabolism

Sub-pathway: heme O from protoheme
Step 1 of 1: Protoheme IX farnesyltransferase, gene ctaB (RHOS4_04070), UniProt Q3J5F9, EC 2.5.1.141
  heme b + (2E,6E)-farnesyl diphosphate + H2O = Fe(II)-heme o + diphosphate [RHEA:28070]
  Location: Cell inner membrane; Multi-pass membrane protein
